SynGO synapse annotation of Cntnap4
GO-CAM causal activity model. Organism: Mus musculus.
Rationale: Figure 2, Extended Data Fig. 2b-c, Extended Data Fig. 3a: Cntnap4 mutant mice show increased dopamine but decreased GABA signalling. Literal: "We used fast-scan cyclic voltammetry to monitor axonal dopamine spillover in the caudate putamen (CPu) and nucleus accumbens (NAc) of heterozygous, knockout and wild-type mice11. Dopamine release was evoked by single or brief pulse trains (20 pulses at 10 Hz or 5 pulses at varying frequencies). Both heterozygous and knockout mice compared to wild-type animals, showed an increase in peak extracellular dopamine concentration ([DA]o) that was more pronounced in the NAc than CPu, especially with multiple pulse stimulation (Fig. 2a)." "However, in Cntnap4 knockout animals compared to controls, spontaneous inhibitory postsynaptic currents (sIPSCs) in pyramidal cells were fewer, smaller and slower (Extended Data Fig. 2b). Intriguingly, paired-cell recordings between PV and excitatory cells in three-week-old knockout mice had synaptic responses reminiscent of those in immature fast spiking (FS) cells13 (Fig. 2b). IPSC amplitude was reduced and kinetics were prolonged, with longer rise-times and decay tau values (Fig. 2b, c and Extended Data Fig. 2c). In addition, the average latency of the IPSCs was marginally increased and between-trials variability (jitter) was larger (Fig. 2b, c). Some of these defects persisted into adulthood and hence were not due to developmental delay (Extended Data Fig. 3a). By comparing Cntnap4-positive and Cntnap4-negative PV interneurons at P21 (Fig. 2c) we observed that negative cells resembled mutant neurons. This indicates not only that the defects we saw are cell-autonomous (Cntnap4-negative PV-positive interneurons, grey symbols versus Cntnap4 knockout cells, red symbols, Fig. 2c), but also that Cntnap4 appears necessary for the full maturation of the output of PV-positive interneurons." Figure 3 and Extended Data Fig. 5: Loss of Cntnap4 results in ultrastructural deficits in perisomatic inhibitory synapses. Literal: "we examined symmetric perisomatic synapses onto pyramidal cells by electron microscopy (EM) in adult knockout, heterozygous and wild-type animals (Fig. 3a). We observed that the cleft width was significantly larger in the heterozygotes versus wild types, and was further increased in the knockout mice (wild type, 14.37±0.28nm; heterozygote, 15.61±0.28 nm; knockout, 17.37±0.43 nm) (Fig. 3a, b), whereas the postsynaptic density (PSD) was shortest in the knockout and intermediate in heterozygotes compared to wild-type mice (Fig. 3a, b) (wild-type, 221.71±7.34 nm, heterozygote, 195.45±6.9 nm, knockout, 185.34±6.67 nm). By contrast, excitatory (compared to inhibitory) synapses exhibited a significant butmilder widening of the synaptic cleft in knockout versus wild-typemice (6.4% versus a 20.8% increase; Extended Data Fig. 5) and no difference in excitatory PSD length. Our results show that Cntnap4 joins the short list of molecules that contribute to the structural maturation of inhibitory interneuron synapses and acts in a gene dose-dependent manner.". Experimental description: Knock out mouse for Cntnap4 was used: Literal from M&M: "Generation of mutant mice. The Cntnap4 targeting vector was designed to replace a genomic fragment of 585 bp containing the first exon of the gene, encoding the ATG and the signal sequence, with an in frame egfp, followed by an oppositely directed neo gene (Fig. 1b)."
Gene products: Cntnap4

Annotated activities:
1. activity of Cntnap4 [electron microscopy, electrophysiology assay, knockout: PMID 24870235]
   part of: regulation of synapse organization (occurs in GABA-ergic synapse (part of cerebral cortex)) [PMID 24870235]